MNXR134102: unspecific monooxygenase

Reaction: (1S,4S)-camphor (MNXM1108054) + O2 (MNXM735438) + NADPH (MNXM738702) = (-)-exo-5-Hydroxycamphor (MNXM165254) + NADP(+) (MNXM5) + H2O (WATER)
Not balanced or not checked.
Compounds:
- (1S,4S)-camphor (MNXM1108054; chebi:15397), C10H16O, charge 0, SMILES CC1(C)[C@H]2CC[C@]1(C)C(=O)C2
- O2 (MNXM735438; chebi:15379), O2, charge 0, SMILES O=O
- NADPH (MNXM738702; chebi:57783), C21H26N7O17P3, charge -4, SMILES NC(=O)C1=CN([C@@H]2O[C@H](COP(=O)([O-])OP(=O)([O-])OC[C@H]3O[C@@H](N4C=NC5=C4N=CN=C5N)[C@H](OP(=O)([O-])[O-])[C@@H]3O)[C@@H](O)[C@H]2O)C=CC1
- (-)-exo-5-Hydroxycamphor (MNXM165254; sabiorkM:24721)
- NADP(+) (MNXM5; chebi:58349), C21H25N7O17P3, charge -3, SMILES NC(=O)C1=CC=C[N+]([C@@H]2O[C@H](COP(=O)([O-])OP(=O)([O-])OC[C@H]3O[C@@H](N4C=NC5=C4N=CN=C5N)[C@H](OP(=O)([O-])[O-])[C@@H]3O)[C@@H](O)[C@H]2O)=C1
- H2O (WATER; mnx:WATER), H2O, charge 0, SMILES [H]O[H]
EC numbers: 1.14.14.1 (unspecific monooxygenase)

The same reaction in each source database:
- SABIO-RK 9904: H+ + NADPH + O2 + (-)-Camphor = H2O + NADP+ + (-)-exo-5-Hydroxycamphor
